Caption: Site of action and biotransformation of DCA. Panel A: The pyruvate dehydrogenase complex (PDC) irreversibly oxidizes pyruvate to acetyl CoA, thereby linking cytoplasmic glycolysis to the mitochondrial tricarboxylic acid (TCA) cycle and oxidative phosphorylation. Pyruvate dehydrogenase kinase (PDK) reversibly inhibits PDC activity by phosphorylation, whereas, pyruvate dehydrogenase phosphatase (PDP) restores PDC activity via dephosphorylation. DCA inhibits PDK, thereby maintaining PDC in its catalytically active form. Panel B: DCA is dehalogenated by GSTZ1 to glyoxylate, upon which the xenobiotic enters the general carbon pool of the host. The same enzyme, as MAAI, catalyzes the penultimate step in the phenylalanine/tyrosine catabolic pathway, isomerizing maleylacetoacetate and maleylacetone to fumarylacetoacetate and fumarylacetone, respectively.
Paper: Haplotype Variations in Glutathione Transferase Zeta 1 Influence the Kinetics and Dynamics of Chronic Dichloroacetate in Children. Shroads AL, et al. J Clin Pharmacol. ;55(1):50-55. PMC4276489, F1
Pathway figure: Site of action and biotransformation of DCA
